Mebhydrolin napadisilate (JAN)
KEGG drug D01786

[Properties]
  Formula: (C19H20N2)2. C10H8O6S2
  Exact mass: 840.3015
  Mol weight: 841.05

[Efficacy]
  Antiallergic, H1 receptor antagonist

[Targets]
  HRH1

[Pathways of the targets]
  Neuroactive ligand-receptor interaction (hsa04080)
  Inflammatory mediator regulation of TRP channels (hsa04750)

[Interactions]
  Drug interaction

[Class]
  Anti-allergic agent
  DG01557  Histamine receptor antagonist
  DG01482  Histamine receptor H1 antagonist

[Classification]
  Anatomical Therapeutic Chemical (ATC) classification > R RESPIRATORY SYSTEM > R06 ANTIHISTAMINES FOR SYSTEMIC USE > R06A ANTIHISTAMINES FOR SYSTEMIC USE > R06AX Other antihistamines for systemic use > R06AX15 Mebhydrolin
  Risk category of Japanese OTC drugs > Second-class OTC drugs > Inorganic and organic chemicals > Mebhydrolin
  Drug groups > Anti-allergic agent > DG01557  Histamine receptor antagonist > DG01482  Histamine receptor H1 antagonist > DG01113  Mebhydrolin
  Target-based classification of drugs > G Protein-coupled receptors > Rhodopsin family > Histamine > HRH1

[Comment]
  Same as: C13254
  ATC code: R06AX15
  Chemical structure group: DG01113

[Cross-references]
  CAS: 6153-33-9
  PubChem: 7848848
  LigandBox: D01786
  NIKKAJI: J220.288C
